Curated chemical-gene interactions, Comparative Toxicogenomics Database
Organism: Homo sapiens

The compound results in decreased expression of protein:
- CCNA2, CCNE1, EIF4E, PCNA, PRMT5, PRMT7 (PMID 33577917)
- CARM1, PRMT2, PRMT3, PRMT8 (PMID 34919946)
- CCND1, MYC, VEGFA (PMID 29112301)
- ACTN2, TNNT2 (PMID 32112805)
- IL4, IL5 (PMID 10770762)
- TXN (PMID 16198661)

The compound results in decreased expression of mRNA:
- GATA4, ISL1, MYH6 (PMID 32112805)
- IL10, IL4, IL5 (PMID 10190717)
- EIF4E, VEGFA (PMID 34919946)
- IFNG (PMID 17210188)

The compound results in increased expression of mRNA:
- IFNG, IL2, TNF (PMID 10190717)
- GAS5 (PMID 32112805)
- IL1B (PMID 29594315)
- SLC6A4 (PMID 16476009)

The compound results in decreased phosphorylation of protein:
- AKT1, EIF4E, EIF4EBP1, MTOR (PMID 29112301)

The compound results in increased expression of protein:
- IFNG, IL2, TNF (PMID 10770762)
- TP53 (PMID 32112805)

The compound affects the expression of protein:
- PRMT1, PRMT6 (PMID 34919946)

The compound results in increased activity of protein:
- CASP3 (PMID 12760867)

The compound results in increased expression of:
- EPO (PMID 12713065)

The compound results in increased expression of protein modified form:
- H2AX (PMID 32112805)

The compound results in decreased expression of protein modified form:
- ICAM1 (PMID 12853993)

The compound results in decreased susceptibility to protein:
- TNFSF10 (PMID 12637521)

The compound affects the activity of protein:
- TP53 (PMID 35435491)

Interactions in context:
- the compound inhibits the reaction [CARM1 protein binds to EIF4E promoter] (PMID 34919946)
- the compound inhibits the reaction [CARM1 protein binds to VEGFA promoter] (PMID 34919946)
- the compound promotes the reaction [FAS protein results in increased activity of CASP3 protein] (PMID 12760867)
- the compound promotes the reaction [FAS protein results in increased activity of CASP7 protein] (PMID 12760867)
- the compound promotes the reaction [FAS protein results in increased activity of CASP8 protein] (PMID 12760867)
- the compound promotes the reaction [lipopolysaccharide, E coli O55-B5 results in increased secretion of CCL2 protein] (PMID 36416909)
- the compound promotes the reaction [lipopolysaccharide, E coli O55-B5 results in increased secretion of CCL3 protein] (PMID 36416909)
- the compound inhibits the reaction [Doxorubicin results in increased phosphorylation of EIF4E protein] (PMID 29112301)
- [peginterferon alfa-2b co-treated with the compound] affects the expression of EPO protein (PMID 15232364)
- [the compound co-treated with Interferons] results in increased expression of EPO protein (PMID 20009130)
- IFNL3 gene polymorphism affects the susceptibility to [the compound co-treated with IFNA2 protein modified form] (PMID 22003405)
- IFNL3 protein results in increased susceptibility to [the compound co-treated with IFNA2 protein modified form] (PMID 22003405)
- [the compound co-treated with IFNA2 protein] affects the reaction [Lipopolysaccharides results in increased secretion of IFNG protein] (PMID 9722937)
- [the compound co-treated with IFNA2 protein] affects the reaction [Lipopolysaccharides results in increased secretion of IL10 protein] (PMID 9722937)
- [the compound co-treated with IFNA2 protein] promotes the reaction [Lipopolysaccharides results in increased secretion of [IL12A protein binds to IL12B protein]] (PMID 9722937)
- [the compound co-treated with IFNA2 protein] promotes the reaction [Lipopolysaccharides results in increased secretion of IL2 protein] (PMID 9722937)
- [the compound co-treated with IFNA2 protein] results in increased activity of OAS1 protein (PMID 9722937)
- [the compound co-treated with Ionomycin co-treated with Tetradecanoylphorbol Acetate] results in increased expression of IFNG mRNA (PMID 29594315)
- the compound inhibits the reaction [Lipopolysaccharides results in increased secretion of IFNG protein] (PMID 9722937)
- the compound results in increased expression of and results in increased secretion of IFNG protein (PMID 10190717)
- IFNL3 gene SNP affects the susceptibility to [peginterferon alfa-2a co-treated with the compound] (PMID 19749757, 19749758)
- the compound inhibits the reaction [Lipopolysaccharides results in increased secretion of IL10 protein] (PMID 9722937)
- the compound results in decreased expression of and results in decreased secretion of IL10 protein (PMID 10190717)
- the compound promotes the reaction [Lipopolysaccharides results in increased secretion of [IL12A protein binds to IL12B protein]] (PMID 9722937)
- the compound promotes the reaction [lipopolysaccharide, E coli O55-B5 results in increased secretion of IL12B protein] (PMID 36416909)
- the compound inhibits the reaction [Lipopolysaccharides results in increased secretion of IL1B protein] (PMID 9722937)
- [the compound co-treated with Ionomycin co-treated with Tetradecanoylphorbol Acetate] results in increased expression of IL2 mRNA (PMID 29594315)
- the compound promotes the reaction [Lipopolysaccharides results in increased secretion of IL2 protein] (PMID 9722937)
- the compound results in increased expression of and results in increased secretion of IL2 protein (PMID 10190717)
- the compound promotes the reaction [Lipopolysaccharides results in increased secretion of IL4 protein] (PMID 9722937)
- the compound results in decreased expression of and results in decreased secretion of IL4 protein (PMID 10190717)
- the compound results in decreased expression of and results in decreased secretion of IL5 protein (PMID 10190717)
- ITPA 5' UTR SNP results in increased susceptibility to the compound (PMID 20637204)
- SLC29A1 protein results in increased uptake of the compound (PMID 20185188)
- SLC29A3 protein affects the transport of the compound (PMID 19164483)
- the compound promotes the reaction [SLC6A4 protein results in increased uptake of Serotonin] (PMID 16476009)
- the compound results in increased expression of and results in increased activity of SLC6A4 protein (PMID 16476009)
- the compound inhibits the reaction [Lipopolysaccharides results in increased secretion of TNF protein] (PMID 9722937)
- the compound results in increased expression of and results in increased secretion of TNF protein (PMID 10190717)

Effects on cell and tissue processes:
- the compound affects amine metabolic process, in Lung, Cell Line, Tumor (PMID 36529159)
- [the compound affects amine metabolic process] which affects the abundance of Carnitine, in Lung, Cell Line, Tumor (PMID 36529159)
- [the compound affects amine metabolic process] which results in decreased abundance of octanoylcarnitine, in Lung, Cell Line, Tumor (PMID 36529159)
- [the compound affects amine metabolic process] which results in increased abundance of 4-anisidine, in Lung, Cell Line, Tumor (PMID 36529159)
- [the compound affects amine metabolic process] which results in increased abundance of Betaine, in Lung, Cell Line, Tumor (PMID 36529159)
- [the compound affects amine metabolic process] which results in increased abundance of gamma-butyrobetaine, in Lung, Cell Line, Tumor (PMID 36529159)
- [the compound affects amine metabolic process] which results in increased abundance of glutarylcarnitine, in Lung, Cell Line, Tumor (PMID 36529159)
- [the compound affects amine metabolic process] which results in increased abundance of Levodopa, in Lung, Cell Line, Tumor (PMID 36529159)
- [the compound affects amine metabolic process] which results in increased abundance of Palmitoylcarnitine, in Lung, Cell Line, Tumor (PMID 36529159)
- [the compound affects amine metabolic process] which results in increased abundance of sinapine, in Lung, Cell Line, Tumor (PMID 36529159)
- [the compound affects amine metabolic process] which results in increased abundance of Sulfamoxole, in Lung, Cell Line, Tumor (PMID 36529159)
- the compound affects amino acid metabolic process, in Lung, Cell Line, Tumor (PMID 36529159)
- [the compound affects amino acid metabolic process] which results in decreased abundance of Argininosuccinic Acid, in Lung, Cell Line, Tumor (PMID 36529159)
- [the compound affects amino acid metabolic process] which results in decreased abundance of Cystine, in Lung, Cell Line, Tumor (PMID 36529159)
- [the compound affects amino acid metabolic process] which results in decreased abundance of Histidine, in Lung, Cell Line, Tumor (PMID 36529159)
- [the compound affects amino acid metabolic process] which results in decreased abundance of Homocysteine, in Lung, Cell Line, Tumor (PMID 36529159)
- [the compound affects amino acid metabolic process] which results in decreased abundance of Isoleucine, in Lung, Cell Line, Tumor (PMID 36529159)
- [the compound affects amino acid metabolic process] which results in decreased abundance of N-acetylalanine, in Lung, Cell Line, Tumor (PMID 36529159)
- [the compound affects amino acid metabolic process] which results in decreased abundance of N-acetylaspartate, in Lung, Cell Line, Tumor (PMID 36529159)
- [the compound affects amino acid metabolic process] which results in decreased abundance of N-acetylthreonine, in Lung, Cell Line, Tumor (PMID 36529159)
- [the compound affects amino acid metabolic process] which results in decreased abundance of N-butyrylglycine, in Lung, Cell Line, Tumor (PMID 36529159)
- [the compound affects amino acid metabolic process] which results in decreased abundance of N-carbamylglutamate, in Lung, Cell Line, Tumor (PMID 36529159)
- [the compound affects amino acid metabolic process] which results in decreased abundance of Pantothenic Acid, in Lung, Cell Line, Tumor (PMID 36529159)
- [the compound affects amino acid metabolic process] which results in decreased abundance of S-Adenosylhomocysteine, in Lung, Cell Line, Tumor (PMID 36529159)
- [the compound affects amino acid metabolic process] which results in decreased abundance of Tryptophan, in Lung, Cell Line, Tumor (PMID 36529159)
- [the compound affects amino acid metabolic process] which results in increased abundance of 2-Aminoadipic Acid, in Lung, Cell Line, Tumor (PMID 36529159)
- [the compound affects amino acid metabolic process] which results in increased abundance of Carbocysteine, in Lung, Cell Line, Tumor (PMID 36529159)
- [the compound affects amino acid metabolic process] which results in increased abundance of Citrulline, in Lung, Cell Line, Tumor (PMID 36529159)
- [the compound affects amino acid metabolic process] which results in increased abundance of Homoarginine, in Lung, Cell Line, Tumor (PMID 36529159)
- [the compound affects amino acid metabolic process] which results in increased abundance of Ornithine, in Lung, Cell Line, Tumor (PMID 36529159)
- [the compound affects amino acid metabolic process] which results in increased abundance of Pantothenic Acid, in Lung, Cell Line, Tumor (PMID 36529159)
- the compound promotes the reaction [FAS protein results in increased apoptotic process], in Hep G2 Cells (PMID 12760867)
- the compound affects arachidonic acid metabolic process, in Lung, Cell Line, Tumor (PMID 36529159)
- [the compound affects arachidonic acid metabolic process] which results in decreased abundance of Arachidonic Acid, in Lung, Cell Line, Tumor (PMID 36529159)
- the compound affects bile acid metabolic process, in Lung, Cell Line, Tumor (PMID 36529159)
- [the compound affects bile acid metabolic process] which results in increased abundance of Cholic Acid, in Lung, Cell Line, Tumor (PMID 36529159)
- [the compound affects bile acid metabolic process] which results in increased abundance of Deoxycholic Acid, in Lung, Cell Line, Tumor (PMID 36529159)
- the compound affects carbohydrate metabolic process, in Lung, Cell Line, Tumor (PMID 36529159)
- [the compound affects carbohydrate metabolic process] which results in decreased abundance of 2-deoxyribose 5-phosphate, in Lung, Cell Line, Tumor (PMID 36529159)
- [the compound affects carbohydrate metabolic process] which results in decreased abundance of arabinose 5-phosphate, in Lung, Cell Line, Tumor (PMID 36529159)
- [the compound affects carbohydrate metabolic process] which results in increased abundance of alpha-glycerophosphoric acid, in Lung, Cell Line, Tumor (PMID 36529159)
- [the compound affects carbohydrate metabolic process] which results in increased abundance of glucosaminic acid, in Lung, Cell Line, Tumor (PMID 36529159)
- [the compound affects carbohydrate metabolic process] which results in increased abundance of sweroside, in Lung, Cell Line, Tumor (PMID 36529159)
- the compound affects carboxylic acid metabolic process, in Lung, Cell Line, Tumor (PMID 36529159)
- [the compound affects carboxylic acid metabolic process] which results in decreased abundance of 3-Hydroxyanthranilic Acid, in Lung, Cell Line, Tumor (PMID 36529159)
- [the compound affects carboxylic acid metabolic process] which results in decreased abundance of alpha-ketoisocaproic acid, in Lung, Cell Line, Tumor (PMID 36529159)
- [the compound affects carboxylic acid metabolic process] which results in decreased abundance of Dibutyl Phthalate, in Lung, Cell Line, Tumor (PMID 36529159)
- [the compound affects carboxylic acid metabolic process] which results in decreased abundance of Lactic Acid, in Lung, Cell Line, Tumor (PMID 36529159)
- [the compound affects carboxylic acid metabolic process] which results in decreased abundance of Meglutol, in Lung, Cell Line, Tumor (PMID 36529159)
- [the compound affects carboxylic acid metabolic process] which results in increased abundance of 3-phosphoglycerate, in Lung, Cell Line, Tumor (PMID 36529159)
- [the compound affects carboxylic acid metabolic process] which results in increased abundance of glycolic acid, in Lung, Cell Line, Tumor (PMID 36529159)
- [the compound affects carboxylic acid metabolic process] which results in increased abundance of malonic acid, in Lung, Cell Line, Tumor (PMID 36529159)
- [the compound affects carboxylic acid metabolic process] which results in increased abundance of Succinic Acid, in Lung, Cell Line, Tumor (PMID 36529159)
- the compound results in increased cell death, in Blood, Cell Line, Tumor (PMID 27099147)
- Doxorubicin promotes the reaction [the compound results in decreased cell growth], in Hepatocytes, Cell Line, Tumor (PMID 29112301)
- Doxorubicin promotes the reaction [the compound results in decreased cell growth], in Hep G2 Cells (PMID 29112301)
- EIF4E protein modified form inhibits the reaction [the compound results in decreased cell growth], in Hep G2 Cells (PMID 29112301)
- the compound promotes the reaction [Doxorubicin results in decreased cell growth], in Hepatocytes, Cell Line, Tumor (PMID 29112301)
- the compound promotes the reaction [Doxorubicin results in decreased cell growth], in Hep G2 Cells (PMID 29112301)
- the compound results in decreased cell growth, in Hepatocytes, Cell Line, Tumor (PMID 29112301)
- the compound results in decreased cell growth, in Hep G2 Cells (PMID 29112301)
- Doxorubicin promotes the reaction [the compound results in decreased cell population proliferation], in Hepatocytes, Cell Line, Tumor (PMID 29112301)
- Doxorubicin promotes the reaction [the compound results in decreased cell population proliferation], in Hep G2 Cells (PMID 29112301)
- EIF4E protein modified form inhibits the reaction [the compound results in decreased cell population proliferation], in Hep G2 Cells (PMID 29112301)
- [the compound co-treated with IFNA2 protein] results in decreased cell population proliferation, in Leukocytes, Mononuclear, Cells, Cultured (PMID 9722937)
- the compound promotes the reaction [Doxorubicin results in decreased cell population proliferation], in Hepatocytes, Cell Line, Tumor (PMID 29112301)
- the compound promotes the reaction [Doxorubicin results in decreased cell population proliferation], in Hep G2 Cells (PMID 29112301)
- the compound results in decreased cell population proliferation, in Leukocytes, Mononuclear, Cells, Cultured (PMID 9722937)
- the compound results in decreased cell population proliferation, in T-Lymphocytes (PMID 17210188)
- the compound results in decreased cell population proliferation, in Hepatocytes, Cell Line, Tumor (PMID 29112301)
- the compound results in decreased cell population proliferation, in Hep G2 Cells (PMID 29112301)
- the compound results in decreased cell population proliferation, in A549 Cells (PMID 36529159)
- the compound results in decreased cell population proliferation, in Lung, Cell Line, Tumor (PMID 36529159)
- the compound results in increased cell population proliferation, in T-Lymphocytes (PMID 17210188)
- the compound results in decreased cellular metabolic process, in Hepatocytes, Cell Line, Transformed (PMID 34919946)
- the compound results in decreased cellular metabolic process, in Hepatocytes, Cell Line, Tumor (PMID 34919946)
- the compound results in decreased cellular metabolic process, in Hep G2 Cells (PMID 34919946)
- the compound results in decreased cellular metabolic process, in A549 Cells (PMID 36529159)
- the compound results in decreased cellular metabolic process, in Lung, Cell Line, Tumor (PMID 36529159)
- the compound affects cholesterol metabolic process, in Lung, Cell Line, Tumor (PMID 36529159)
- [the compound affects cholesterol metabolic process] which results in decreased abundance of 7-ketocholesterol, in Lung, Cell Line, Tumor (PMID 36529159)
- [the compound affects cholesterol metabolic process] which results in decreased abundance of Cholesterol, in Lung, Cell Line, Tumor (PMID 36529159)
- the compound affects creatine metabolic process, in Lung, Cell Line, Tumor (PMID 36529159)
- [the compound affects creatine metabolic process] which results in decreased abundance of Creatine, in Lung, Cell Line, Tumor (PMID 36529159)
- the compound affects creatinine metabolic process, in Lung, Cell Line, Tumor (PMID 36529159)
- [the compound affects creatinine metabolic process] which results in decreased abundance of Creatinine, in Lung, Cell Line, Tumor (PMID 36529159)
- the compound affects cytosine metabolic process, in Lung, Cell Line, Tumor (PMID 36529159)
- [the compound affects cytosine metabolic process] which results in increased abundance of Cytosine, in Lung, Cell Line, Tumor (PMID 36529159)
- the compound affects fatty acid metabolic process, in Lung, Cell Line, Tumor (PMID 36529159)
- [the compound affects fatty acid metabolic process] which results in decreased abundance of Linoleic Acid, in Lung, Cell Line, Tumor (PMID 36529159)
- [the compound affects fatty acid metabolic process] which results in increased abundance of 16-hydroxypalmitic acid, in Lung, Cell Line, Tumor (PMID 36529159)
- the compound affects fructose metabolic process, in Lung, Cell Line, Tumor (PMID 36529159)
- [the compound affects fructose metabolic process] which results in increased abundance of Fructose, in Lung, Cell Line, Tumor (PMID 36529159)
- the compound affects glutathione metabolic process, in Lung, Cell Line, Tumor (PMID 36529159)
- [the compound affects glutathione metabolic process] which results in decreased abundance of Glutathione Disulfide, in Lung, Cell Line, Tumor (PMID 36529159)
- the compound affects heterocycle metabolic process, in Lung, Cell Line, Tumor (PMID 36529159)
- [the compound affects heterocycle metabolic process] which results in decreased abundance of arborinine, in Lung, Cell Line, Tumor (PMID 36529159)
- [the compound affects heterocycle metabolic process] which results in decreased abundance of Bilirubin, in Lung, Cell Line, Tumor (PMID 36529159)
- [the compound affects heterocycle metabolic process] which results in decreased abundance of Methotrimeprazine, in Lung, Cell Line, Tumor (PMID 36529159)
- [the compound affects heterocycle metabolic process] which results in decreased abundance of N(1)-methylnicotinamide, in Lung, Cell Line, Tumor (PMID 36529159)
- [the compound affects heterocycle metabolic process] which results in decreased abundance of N'-methyl-2-pyridone-5-carboxamide, in Lung, Cell Line, Tumor (PMID 36529159)
- [the compound affects heterocycle metabolic process] which results in increased abundance of 2,8-dihydroxyquinoline, in Lung, Cell Line, Tumor (PMID 36529159)
- [the compound affects heterocycle metabolic process] which results in increased abundance of 7,8-dihydroneopterin, in Lung, Cell Line, Tumor (PMID 36529159)
- [the compound affects heterocycle metabolic process] which results in increased abundance of indole-3-lactic acid, in Lung, Cell Line, Tumor (PMID 36529159)
- [the compound affects heterocycle metabolic process] which results in increased abundance of Niacinamide, in Lung, Cell Line, Tumor (PMID 36529159)
- [the compound affects heterocycle metabolic process] which results in increased abundance of Pyridoxic Acid, in Lung, Cell Line, Tumor (PMID 36529159)
- [the compound affects heterocycle metabolic process] which results in increased abundance of Thioguanine, in Lung, Cell Line, Tumor (PMID 36529159)
- the compound results in decreased histone arginine methylation, in Colon, Cell Line, Tumor (PMID 33577917)
- the compound results in decreased histone H3-R17 methylation, in Hepatocytes, Cell Line, Tumor (PMID 34919946)
- the compound results in decreased histone H3-R17 methylation, in Hep G2 Cells (PMID 34919946)
- the compound results in decreased histone H4-R3 methylation, in Hep G2 Cells (PMID 34919946)
- the compound affects hydrocarbon metabolic process, in Lung, Cell Line, Tumor (PMID 36529159)
- [the compound affects hydrocarbon metabolic process] which results in decreased abundance of Ketamine, in Lung, Cell Line, Tumor (PMID 36529159)
- [the compound affects hydrocarbon metabolic process] which results in increased abundance of limonin, in Lung, Cell Line, Tumor (PMID 36529159)
- the compound affects hypoxanthine metabolic process, in Lung, Cell Line, Tumor (PMID 36529159)
- [the compound affects hypoxanthine metabolic process] which results in decreased abundance of Hypoxanthine, in Lung, Cell Line, Tumor (PMID 36529159)
- the compound affects inosine metabolic process, in Lung, Cell Line, Tumor (PMID 36529159)
- [the compound affects inosine metabolic process] which results in decreased abundance of deoxyinosine, in Lung, Cell Line, Tumor (PMID 36529159)
- [the compound affects inosine metabolic process] which results in decreased abundance of Inosine, in Lung, Cell Line, Tumor (PMID 36529159)
- the compound results in increased lymphocyte activation, in T-Lymphocytes (PMID 17210188)
- [the compound results in increased negative regulation of mitotic cell cycle] which results in increased mitotic S phase, in Colon, Cell Line, Tumor (PMID 33577917)
- the compound results in increased negative regulation of cardiac muscle cell differentiation, in Myoblasts, Cardiac, Cells, Cultured (PMID 32112805)
- the compound results in increased negative regulation of cardioblast differentiation, in Mesoderm, Cells, Cultured (PMID 32112805)
- the compound results in increased negative regulation of cell population proliferation, in Mesoderm, Cells, Cultured (PMID 32112805)
- the compound results in increased negative regulation of cell population proliferation, in Myoblasts, Cardiac, Cells, Cultured (PMID 32112805)
- the compound results in increased negative regulation of cell population proliferation, in Colon, Cell Line, Tumor (PMID 33577917)
- the compound results in increased negative regulation of mitotic cell cycle, in Colon, Cell Line, Tumor (PMID 33577917)
- the compound affects peptide metabolic process, in Lung, Cell Line, Tumor (PMID 36529159)
- [the compound affects peptide metabolic process] which results in decreased abundance of gamma-glutamylglutamine, in Lung, Cell Line, Tumor (PMID 36529159)
- [the compound affects peptide metabolic process] which results in decreased abundance of isospaglumic acid, in Lung, Cell Line, Tumor (PMID 36529159)
- [[the compound results in increased positive regulation of T-helper 1 cell cytokine production] which results in increased positive regulation of interleukin-2 production] which results in increased secretion of IL2 protein, in T-Lymphocytes (PMID 10190717)
- the compound results in increased positive regulation of reactive oxygen species biosynthetic process, in Myoblasts, Cardiac, Cells, Cultured (PMID 32112805)
- the compound results in increased positive regulation of response to DNA damage stimulus, in Myoblasts, Cardiac, Cells, Cultured (PMID 32112805)
- [[the compound results in increased positive regulation of T-helper 1 cell cytokine production] which results in increased positive regulation of tumor necrosis factor production] which results in increased secretion of TNF protein, in T-Lymphocytes (PMID 10190717)
- [[the compound results in increased positive regulation of T-helper 1 cell cytokine production] which results in increased positive regulation of type II interferon production] which results in increased secretion of IFNG protein, in T-Lymphocytes (PMID 10190717)
- the compound affects prostaglandin metabolic process, in Lung, Cell Line, Tumor (PMID 36529159)
- [the compound affects prostaglandin metabolic process] which results in decreased abundance of Epoprostenol, in Lung, Cell Line, Tumor (PMID 36529159)
- [the compound affects prostaglandin metabolic process] which results in increased abundance of Alprostadil, in Lung, Cell Line, Tumor (PMID 36529159)
- [the compound affects prostaglandin metabolic process] which results in increased abundance of Dinoprost, in Lung, Cell Line, Tumor (PMID 36529159)
- [the compound affects prostaglandin metabolic process] which results in increased abundance of Dinoprostone, in Lung, Cell Line, Tumor (PMID 36529159)
- the compound affects purine nucleoside metabolic process, in Lung, Cell Line, Tumor (PMID 36529159)
- [the compound affects purine nucleoside metabolic process] which results in decreased abundance of Guanosine, in Lung, Cell Line, Tumor (PMID 36529159)
- [the compound affects purine nucleoside metabolic process] which results in increased abundance of N(6)-(delta(2)-isopentenyl)adenine, in Lung, Cell Line, Tumor (PMID 36529159)
- the compound affects purine nucleotide metabolic process, in Lung, Cell Line, Tumor (PMID 36529159)
- [the compound affects purine nucleotide metabolic process] which results in decreased abundance of 2'-deoxyguanosine 5'-phosphate, in Lung, Cell Line, Tumor (PMID 36529159)
- [the compound affects purine nucleotide metabolic process] which results in decreased abundance of Adenosine Diphosphate, in Lung, Cell Line, Tumor (PMID 36529159)
- [the compound affects purine nucleotide metabolic process] which results in decreased abundance of Adenosine Monophosphate, in Lung, Cell Line, Tumor (PMID 36529159)
- [the compound affects purine nucleotide metabolic process] which results in decreased abundance of Guanosine Diphosphate Mannose, in Lung, Cell Line, Tumor (PMID 36529159)
- [the compound affects purine nucleotide metabolic process] which results in increased abundance of NAD, in Lung, Cell Line, Tumor (PMID 36529159)
- the compound affects pyrimidine nucleoside metabolic process, in Lung, Cell Line, Tumor (PMID 36529159)
- [the compound affects pyrimidine nucleoside metabolic process] which results in increased abundance of Cytidine, in Lung, Cell Line, Tumor (PMID 36529159)
- the compound affects pyrimidine nucleotide metabolic process, in Lung, Cell Line, Tumor (PMID 36529159)
- [the compound affects pyrimidine nucleotide metabolic process] which results in decreased abundance of Cytidine Monophosphate, in Lung, Cell Line, Tumor (PMID 36529159)
- the compound affects quercetin metabolic process, in Lung, Cell Line, Tumor (PMID 36529159)
- [the compound affects quercetin metabolic process] which results in increased abundance of taxifolin, in Lung, Cell Line, Tumor (PMID 36529159)
- the compound affects steroid metabolic process, in Lung, Cell Line, Tumor (PMID 36529159)
- [the compound affects steroid metabolic process] which results in increased abundance of adrenosterone, in Lung, Cell Line, Tumor (PMID 36529159)
- [the compound affects steroid metabolic process] which results in increased abundance of Estriol, in Lung, Cell Line, Tumor (PMID 36529159)
- the compound affects taurine metabolic process, in Lung, Cell Line, Tumor (PMID 36529159)
- [the compound affects taurine metabolic process] which results in decreased abundance of Taurocholic Acid, in Lung, Cell Line, Tumor (PMID 36529159)
- [the compound affects taurine metabolic process] which results in decreased abundance of Taurodeoxycholic Acid, in Lung, Cell Line, Tumor (PMID 36529159)
- [the compound affects taurine metabolic process] which results in increased abundance of Taurine, in Lung, Cell Line, Tumor (PMID 36529159)
- the compound affects thiazole metabolic process, in Lung, Cell Line, Tumor (PMID 36529159)
- [the compound affects thiazole metabolic process] which results in decreased abundance of Thiamine, in Lung, Cell Line, Tumor (PMID 36529159)
- [the compound affects thiazole metabolic process] which results in decreased abundance of Thiamine Monophosphate, in Lung, Cell Line, Tumor (PMID 36529159)
- the compound affects uridine metabolic process, in Lung, Cell Line, Tumor (PMID 36529159)
- [the compound affects uridine metabolic process] which results in decreased abundance of Pseudouridine, in Lung, Cell Line, Tumor (PMID 36529159)

Compound: Ribavirin (MeSH D012254)
